Organism: Toxoplasma gondii ME49
Source: Library of Apicomplexan Metabolic Pathways (LAMP)

Enzymes:
- [methionine synthase] reductase; EC Number: 1.16.1.8; Gene id: TGME49_249320; Protein localisation: Nucleus; Localisation data source: Previous publication
- S-adenosyl-methyltransferase; EC Number: 2.1.1.-; Gene id: TGME49_215510
- S-adenosyl-methyltransferase; EC Number: 2.1.1.-; Gene id: TGME49_260160
- S-adenosylmethionine-dependent methyltransferase; EC Number: 2.1.1.-; Gene id: TGME49_260610
- Homocysteine S-methyltransferase; EC Number: 2.1.1.10; Gene id: TGME49_257750; Protein localisation: Nucleus; Localisation data source: Previous publication
- Methionyl-tRNA formyltransferase; EC Number: 2.1.2.9; Gene id: TGME49_235640
- Methionine adenosyl transferase; EC Number: 2.5.1.6; Gene id: TGME49_240690
- Adenosylhomocysteinase; EC Number: 3.3.1.1; Gene id: TGME49_225050; Protein localisation: Cytosol; Localisation data source: Previous publication
- Met-tRNA ligase; EC Number: 6.1.1.10; Gene id: TGME49_289300; Protein localisation: Mitochondrion; Localisation data source: Previous publication
- tRNA binding protein; EC Number: none; Gene id: TGME49_223140; Protein localisation: Mitochondrion; Localisation data source: Previous publication
- other listed genes: TGME49_002895, TGME49_012750, TGME49_048915, TGME49_048925
- other listed genes: TGME49_057140, TGME49_069820, TGME49_100636, TGME49_100651

The pathway described above is: Methionine metabolism

Methionine, an essential amino acid in humans is also essential to all apicomplexans and need to be salvaged from the host. The methionine metabolism pathway in Toxoplasma gondii is essential for providing two important substrates of other pathways. Homocysteine is essential for cysteine biosynthesis from serine (glycine, serine and cysteine metabolism) and S-adenosylmethionine plays an important role as the methyl group donor in various reactions (Examples of adenosylmethionine-dependent methyltransferases in Toxoplasma gondii genome).
A metabolic capability that is present in Plasmodium falciparum and absent in T. gondii is the synthesis of polyamines such as spermine and spermidine. This has been incorporated with methionine metabolism in MPMP. In addition to the absence of genes coding for the enzymes ornithine decarboxylase, arginine decarboxylase and spermine/spermidine synthase, the enzymes ornithine decarboxylase and arginine decarboxylase were not experimentally detected. It has been demonstrated that T. gondii can synthesise putrescine from host spermine in a backward reaction. It was also shown that arginine from the host can be metabolised to ornithine and carbamoyl phosphate [1]. Polyamine oxidase and spermidine N-acetyltransferase (SAT), spermine/spermidine N-acetyltransferase (SSAT) enzymes are present in T. gondii and Neospora caninum genomes. Other enzymes biochemically shown to be involved in arginine and spermine metabolism such as arginine deiminase and ornithine carbamoyltransferase are not yet identified in the genome. The enzyme [methionine synthase]-reductase, present in T. gondii genome, is absent in P. falciparum.
List of genes annotated as tRNA-Met in Toxoplasma gondii genome
The examples of reactions which uses S-adenosylmethionine as co-substrate can found in the page: Examples of adenosylmethionine-dependent methyltransferases in Toxoplasma gondii genome

Sources and fates of metabolites:
- substrate Methionine, from Host
- product Adenosine, used in Purine metabolism
- substrate 10-formyl-THF, from Folate biosynthesis
